Ortholog: Bcl-2-antagonist of cell death
KEGG ortholog K02158
Symbol: BAD

[Pathways]
  EGFR tyrosine kinase inhibitor resistance (map01521)
  Endocrine resistance (map01522)
  Platinum drug resistance (map01524)
  ErbB signaling pathway (map04012)
  Ras signaling pathway (map04014)
  cGMP-PKG signaling pathway (map04022)
  cAMP signaling pathway (map04024)
  Chemokine signaling pathway (map04062)
  Autophagy - animal (map04140)
  PI3K-Akt signaling pathway (map04151)
  Apoptosis (map04210)
  VEGF signaling pathway (map04370)
  Focal adhesion (map04510)
  Neurotrophin signaling pathway (map04722)
  Insulin signaling pathway (map04910)
  Thyroid hormone signaling pathway (map04919)
  Alzheimer disease (map05010)
  Amyotrophic lateral sclerosis (map05014)
  Prion disease (map05020)
  Pathways of neurodegeneration - multiple diseases (map05022)
  Toxoplasmosis (map05145)
  Tuberculosis (map05152)
  Hepatitis C (map05160)
  Hepatitis B (map05161)
  Measles (map05162)
  Human papillomavirus infection (map05165)
  Herpes simplex virus 1 infection (map05168)
  Human immunodeficiency virus 1 infection (map05170)
  Pathways in cancer (map05200)
  Viral carcinogenesis (map05203)
  Chemical carcinogenesis - receptor activation (map05207)
  Chemical carcinogenesis - reactive oxygen species (map05208)
  Colorectal cancer (map05210)
  Renal cell carcinoma (map05211)
  Pancreatic cancer (map05212)
  Endometrial cancer (map05213)
  Prostate cancer (map05215)
  Melanoma (map05218)
  Chronic myeloid leukemia (map05220)
  Acute myeloid leukemia (map05221)
  Non-small cell lung cancer (map05223)
  Hepatocellular carcinoma (map05225)
  Lipid and atherosclerosis (map05417)

[Genes in model organisms]
  Homo sapiens (human): BAD
  Mus musculus (house mouse): Bad
  Rattus norvegicus (rat): Bad
  Danio rerio (zebrafish): bada, badb

[References]
  Ottilie S et al. Dimerization properties of human BAD. Identification of a BH-3 domain and analysis of its binding to mutant BCL-2 and BCL-XL proteins. J Biol Chem 272:30866-72 (1997) PMID:9388232
  Kelekar A et al. Bad is a BH3 domain-containing protein that forms an inactivating dimer with Bcl-XL. Mol Cell Biol 17:7040-6 (1997) PMID:9372935
